# RIPK3
Organism: Homo sapiens
Identifier: Q9Y572
Protein name: Receptor-interacting serine/threonine-protein kinase 3

Regulation collected from pathway and interaction resources:
1. RIPK1 (Receptor-interacting serine/threonine-protein kinase 1) activates RIPK3 [BioGRID, CancerCellMap, HINT, HPRD, InnateDB, IntAct, KEGG, Macrophage, NetPath, PhosphoPoint, REACH, SIGNOR, SPIKE; PMID 26319693, 10339433, 11734559, 19524512, 19524513, 22265413, 22265414, 22817896, 26559832, 29681455, 34917906, 37085671, 37089942, 21903422, 25493335, 26694384, 11585904]
2. RIPK3 (Receptor-interacting serine/threonine-protein kinase 3) activates RIPK3 [HINT, IntAct, PhosphoSite, SIGNOR, dbPTM, iPTMnet; PMID 14743216, 19524513, 22817896, 27045108, 29681455, 33790016, 34811356, 22265413, 23612963, 29883609, 11734559, 19524512]
3. ZBP1 (Z-DNA-binding protein 1) activates RIPK3 [BioGRID, InnateDB, KEGG, SIGNOR, Wang; PMID 36268590, 36650286, 19590578, 32200799]
4. CASP8 (Caspase-8) inhibits RIPK3 [HINT, KEGG, NetPath; PMID 19524512, 19524513]
5. DAPK1 (Death-associated protein kinase 1) acts on RIPK3 [PhosphoPoint, SPIKE; PMID 14743216, 17145710]
6. HSP90AA1 (Heat shock protein HSP 90-alpha) activates RIPK3 [KEGG, SPIKE; PMID 14743216, 17145710]
7. PRKDC (DNA-dependent protein kinase catalytic subunit) acts on RIPK3 [PhosphoPoint, SPIKE; PMID 14743216, 17145710]
8. TRAF2 (TNF receptor-associated factor 2) acts on RIPK3 [CancerCellMap, HPRD, SPIKE; PMID 10339433, 16713569]
9. BIRC2 (Baculoviral IAP repeat-containing protein 2) activates RIPK3 [IntAct, SIGNOR; PMID 21931591]
10. BIRC3 (Baculoviral IAP repeat-containing protein 3) activates RIPK3 [IntAct, SIGNOR; PMID 21931591]
11. MAP3K7 (Mitogen-activated protein kinase kinase kinase 7) activates RIPK3 [SIGNOR, Wang; PMID 24535827]
12. TICAM1 (TIR domain-containing adapter molecule 1) activates RIPK3 [HPRD, KEGG, KEGG-MEDICUS, Macrophage; PMID 15064760]
13. TNFRSF1A (Tumor necrosis factor receptor superfamily member 1A) acts on RIPK3 [HPRD, SPIKE; PMID 10339433]
14. Signalling regulators without a cited paper, each activates RIPK3: ACVR1, BMPR1B, CAMK2B, CAMK2D, FGFR4, HIPK1, ILK, JAK2, MAP2K4, MAPK7, MYLK2, PRKAA1, SNRK, TBK1 [Wang]; AGFG1, DCAF1, ERBIN, RPAIN, TMPO [KEGG]
15. Signalling regulators without a cited paper, each inhibits RIPK3: TNFAIP3 [KEGG]
16. Phosphorylation at Thr182 by RIPK3 [PhosphoSite, SIGNOR; PMID 29883609]
17. Phosphorylation at Ser227 by RIPK3 [PhosphoSite, RLIMS-P; PMID 27383048]

Intercellular roles and location: intracellular, receptor
NetPath pathways: Tumor necrosis factor (TNF) alpha